Possible Homo sapiens genes, matched automatically to the figure's text: APC, CD80, CD86, CD28

Caption: PD-1 pathway signaling and the targeting of the PD-1 pathway during cancer immunotherapy. T cells recognize the MHC-antigen complex through TCR. CD28 binds to CD80/86 and mediates an activation signal through the PI3K or Ras pathways. PD-1 is ligated with PD-L1 recruitments of SHP-2, which dephosphorylates the downstream molecules and blocks T cell activation. The PD-1 and PD-L1 blockade with mAbs can enhance T cell antitumor activity [].APC, antigen-presenting cell; CD, cluster of differentiation; mAbs, monoclonal antibodies; MHC, major histocompatibility complex; PD-1, programmed death-1; PD-L1, programmed death-ligand 1; PI3K, phosphatidylinositol 3-kinase; SHP-2, Src homology region 2 domain-containing phosphatase-2; TCR, T cell receptor.
Paper: Programmed death-1 pathway blockade produces a synergistic antitumor effect: combined application in ovarian cancer. Xinxin Zhu, et al. J Gynecol Oncol. 2017 Sep;28(5):e64. PMC5540723, F1
Pathway figure: PD-1 pathway signaling and the targeting of the PD-1 pathway during cancer immunotherapy
